Drug: Folinic acid calcium salt pentahydrate
KEGG drug D07987
Also called: Leucovorin calcium pentahydrate; Leucovorin (TN)

Properties:
  Formula: C20H21N7O7. Ca. 5H2O
  Exact mass: 601.1657
  Mol weight: 601.58

Efficacy:
  Antidote (antifolate)

Comment:
  Tetrahydrofolic acid derivative
  Chemical structure group: DG02073
  Product (DG02073): D01211<JP/US>

Cross-references:
  CAS: 6035-45-6
  PubChem: 96024681
  LigandBox: D07987
